Regulator: TEK
Type: protein
Organism: Homo sapiens
Identifier: Q02763
Protein name: Angiopoietin-1 receptor

Targets:
TEK up-regulates the activity of PI3K (complex) by binding. PMID 14665640
TEK up-regulates the activity of PIK3R1 by binding. PMID 14665640
TEK up-regulates the activity of SHC1 by binding; regulator modified by phosphorylation:Tyr1102. PMID 14665640
TEK up-regulates the activity of GRB14 by phosphorylation. PMID 20973951
TEK up-regulates the activity of STAT1 by phosphorylation at Tyr701. PMID 18401423
TEK up-regulates the activity of TEK by phosphorylation at Tyr1048, Tyr1102, Tyr1108, Tyr992. PMID 11513602, PMID 12082108, PMID 20973951
TEK up-regulates the activity of TIE1 by phosphorylation. PMID 15851516
TEK down-regulates the activity of TEK by phosphorylation at Tyr897. PMID 11080633
TEK increases the expression of MYH1 by transcriptional regulation (indirect). PMID 26042050
TEK increases the expression of MYH2 by transcriptional regulation (indirect). PMID 26042050
TEK increases the expression of MYOD1 by transcriptional regulation (indirect). PMID 26042050
TEK increases the expression of MYOG by transcriptional regulation (indirect). PMID 26042050